NOBOX (NOBOX oogenesis homeobox)
Homo sapiens, CollecTRI2

Regulator class: DNA-binding transcription factor
Content: signed links from curated resources and from text mining of abstracts (ExTRI2); counts in brackets are statements of an increase or a decrease

Activated targets (9):
- ASTL (astacin like metalloendopeptidase): ExTRI2; PMID 17494914
- FETUB (fetuin B): ExTRI2; PMID 17494914
- GDF9 (growth differentiation factor 9): ExTRI2 (5 up, 0 down); PMID 16997917, 27836978, 23078866, 15326356, 25790371, 24939957, 36607631
- JAG1 (jagged canonical Notch ligand 1): ExTRI2; PMID 17494914
- KITLG (KIT ligand): ExTRI2; PMID 25514101
- OOSP1 (oocyte secreted protein 1): ExTRI2; PMID 17494914
- POU5F1 (POU class 5 homeobox 1): ExTRI2, NTNU Curated (5 up, 0 down); PMID 16997917, 15326356, 17494914, 23585350, 36607631
- RSPO2 (R-spondin 2): ExTRI2; PMID 28743298, 17494914
- SALL4 (spalt like transcription factor 4): ExTRI2; PMID 17494914

Targets with no sign in the literature, given a positive sign by the database's default rules (2):
- BGLAP (bone gamma-carboxyglutamate protein): ExTRI2; PMID 10514508, 7575621
- GTSF1 (gametocyte specific factor 1): ExTRI2; PMID 18706558
